Organism: Homo sapiens

Ligands in cell-cell communication lists:
1. IFNL1 (Interferon lambda-1): listed by CellPhoneDB v5, ICELLNET v2; Signaling by Interferon; ligand-receptor; Cytokine: type 2; PMID 9208871, 12469119
2. IFNL2 (Interferon lambda-2): listed by CellPhoneDB v5, ICELLNET v2; Signaling by Interferon; ligand-receptor; Cytokine: type 2; PMID 9208871, 12469119
3. IFNL3 (Interferon lambda-3): listed by CellPhoneDB v5, ICELLNET v2; Signaling by Interferon; ligand-receptor; Cytokine: type 2; PMID 9208871, 12469119

Receptor: IL10RB+IFNLR1